The Major Facilitator Superfamily (MFS) (TC 2.A.1) (part 14 of 15)

Transporter Classification Database family. Class 2: Electrochemical Potential-driven Transporters; subclass 2.A: Porters (uniporters, symporters, antiporters). Superfamily: Major Facilitator (MFS) Superfamily. 1028 transport systems.

2.A.1.64.2  Uncharacterized protein RP255
Example: RP255 of Rickettsia prowazekii [Bacteria]
Protein: RP255 (Q9ZDS0) - Uncharacterized protein RP255 - Rickettsia prowazekii (strain Madrid E) - 12 TMS - Cell membrane / Multi-pass membrane protein
PMIDs: 9823893

2.A.1.64.3  Uncharacterized protein of 611 aas
Example: UP of Spiroplasma diminutum
Protein: S5MIU3 - Uncharacterized protein - Spiroplasma diminutum CUAS-1 - 17 TMS

Subfamily 2.A.1.65: The Uncharacterized Major Facilitator-14 (UMF14) Family

2.A.1.65.1  The putative MFS carrier, Sugar Baby (Sug, isoform D); has a hydrophilic domain between TMSs 3 and 4. Overexpression causes an increased lifespan by 17%. It has 12 TMSs in a 3 + 3 + 6 TMS arrangement.
Example: Sugar Baby of Drosophila melanogaster (Q7KUF9) [Animals]
Protein: Sugb (Q7KUF9) - Sug, isoform D - Drosophila melanogaster (Fruit fly) - 12 TMS - Membrane / Multi-pass membrane protein
PMIDs: 12537572, 10731132
Pfam: PF07690

2.A.1.65.2  Unknown MFS homologue; e-6 with 2.A.1.5 family members; has a hydrophilic domain between TMSs 3 and 4.
Example: UMF14 of Culex quinquefasciatus (B0W435) [Animals]
Protein: B0W435 - Putative uncharacterized protein - Culex quinquefasciatus (Southern house mosquito) - 10 TMS - Membrane / Multi-pass membrane protein
Pfam: PF07690

2.A.1.65.3  Unknown MFS homologue UMF14 ( 833 aas, 12 TMSs in a 3+9 arrangement )
Example: UMF14 of Anopheles gambiae (Q7Q0Z9) [Animals]
Protein: Q7Q0Z9 - AGAP010048-PA - Anopheles gambiae (African malaria mosquito) - 12 TMS
PMIDs: 12364791
Pfam: PF07690

2.A.1.65.4  Uncharacterized protein of 474 aas
Example: UP of Nematostella vectensis (Starlet sea anemone) [Animals]
Protein: A7SBW5 - Predicted protein - Nematostella vectensis (Starlet sea anemone) - 11 TMS

2.A.1.65.5  MFS porter
Example: MFS porter of Daphnia pulex (E9I268) [Animals]
Protein: E9I268 - Putative uncharacterized protein - Daphnia pulex (Water flea) - 10 TMS
PMIDs: 21292972

2.A.1.65.6  Macrophage MHC Class I receptor 2, Mmr2 or MFSD6. The ortholog of this protein in humans is a also called MFSD6 and is 90% identical to the mouse protein (Bagchi et al. 2020). This disease protein shows increased expression levels with increased energy consumption (Bagchi et al. 2020).
Example: Mmr2 of Mus musculus (Q8CBH5) [Animals]
Protein: Mfsd6 (Q8CBH5) - Major facilitator superfamily domain-containing protein 6 - Mus musculus (Mouse) - 12 TMS - Membrane / Multi-pass membrane protein
PMIDs: 16141072, 17010536, 15489334, 19144319
Pfam: PF07690

2.A.1.65.7  MFS porter
Example: MFS porter of Chlorella variablis (E1ZG13) [Plants]
Protein: CHLNCDRAFT_52596 (E1ZG13) - Putative uncharacterized protein - Chlorella variabilis - 9 TMS
PMIDs: 20852019
Pfam: PF07690

2.A.1.65.8  MFS permease
Example: MFS permease of Thermoanaerobacter tengcongensis (Q8R7B7) [Bacteria]
Protein: Q8R7B7 - Permeases of the major facilitator superfamily - Thermoanaerobacter tengcongensis - 12 TMS
PMIDs: 11997336
Pfam: PF07690

2.A.1.65.9  Maltose permease
Example: MalA of Geobacillus stearothermophilus [Bacteria]
Substrates: maltose
Protein: malA (Q45632) - Maltose permease - Geobacillus stearothermophilus (Bacillus stearothermophilus) - 12 TMS - Cell membrane / Multi-pass membrane protein
PMIDs: 8190087
Pfam: PF07690

2.A.1.65.10  Major facilitator superfamily domain-containing protein 6-like, MfsD6Ls, of 586 aas and 12 TMSs. Mutations can cause pediatric cataracts (Aldahmesh et al. 2012).
Example: MFSD6L of Homo sapiens [Animals]
Protein: MFSD6L (Q8IWD5) - Major facilitator superfamily domain-containing protein 6-like - Homo sapiens (Human) - 9 TMS - Membrane / Multi-pass membrane protein
PMIDs: 15498874, 14702039, 15489334

2.A.1.65.11  Duplicated MFS permease (901 amino acyl residues; ~24 TMSs)
Example: Duplicated MFS permease of Chlamydomonas reinhardtii [Algae]
Protein: A8IDJ5 - Predicted protein - Chlamydomonas reinhardtii - 20 TMS

2.A.1.65.12  MFS_1_like domain-containing protein, MFSD6, of 630 aas and 12 TMSs in a 3 + 3 + 6 TMS arrangement. It seems to regulate neural circuit activity (McCulloch et al. 2017).
Example: MfsD6 of Caenorhabditis elegans
Protein: mfsd-6 (Q95Y88) - MFS_1_like domain-containing protein - Caenorhabditis elegans - 11 TMS

2.A.1.65.13  MFSD6 of 791 aas and 12 TMSs in a 3 + 3 + 6 TMS arrangement. Mutations in the mfsd-6 gene influence the regulation of neural circuit activity (McCulloch et al. 2017). MfsD6 may transport sugars. Expression levels of Mfsd6 and Mfsd10 were decreased with elevated or depleted energy consumption, while that of Mfsd8 remained unaffected (Bagchi et al. 2020).
Example: MfsD6 of Homo sapiens
Protein: MFSD6 (Q6ZSS7) - Major facilitator superfamily domain-containing protein 6 - Homo sapiens (Human) - 12 TMS - Membrane / Multi-pass membrane protein

Subfamily 2.A.1.66: The Uncharacterized Major Facilitator-15 (UMF15) Family

2.A.1.66.1  MFS permease of unknown function (First half resembles 2.A.1.3.7 (e-11) and 2.A.1.15.3 (e-8)). Very likely to be a galactoside/galactose transporter; encoded within a gene cluster with β-galactosidase and galactose metabolic genes.
Example: MFS permease of Thermofilum pendens (A1RW34) [Archaea]
Substrates: galactoside, galactose
Protein: TPEN_RS00020 (A1RW34) - Major facilitator superfamily MFS_1 - Thermofilum pendens (strain Hrk 5) - 12 TMS
PMIDs: 18263724
Pfam: PF07690

2.A.1.66.2  Putative 4-hydroxybenzoate uptake transporter, MFS_1 (in an operon with 2,3-diketo-5-methylthiopentyl-1-phosphate enolase-phosphatase of the methionine salvage pathway), using S-adenyl methionine (SAM) as substrate. May transport SAM.
Example: MFS1 of Leptospira interrogans (Q8F7L4) [Bacteria]
Substrates: 4-hydroxybenzoate, S-adenosyl-L-methionine
Protein: Q8F7L4 - Putative 4-hydroxybenzoate transporter transmembrane protein - Leptospira interrogans - 12 TMS
PMIDs: 12712204
Pfam: PF07690

2.A.1.66.3  UMF15 Homologue
Example: UMF15 homologue of Thalassiosira pseudonana (B8BU21) [Eukaryotes (Stramenophiles)]
Protein: B8BU21 - Putative uncharacterized protein - Thalassiosira pseudonana (Marine diatom) - 12 TMS
PMIDs: 15459382
Pfam: PF07690

2.A.1.66.4  MFS transporter of 531 aas. Present in the membrane of the organelle called the rhoptries which is involved in host invasion and hijacking host cell functions (Peter Bradley, personal communication).
Example: MFS porter of Toxoplasma gondii [Alveolata]
Protein: TGME49_316280 (S8G252) - Transporter, major facilitator family protein - Toxoplasma gondii ME49 - 10 TMS

2.A.1.66.5  MFS transporter of 428 aas. Present in the membrane of the organelle called the rhoptries which is involved in host invasion and hijacking host cell functions (Peter Bradley, personal communication).
Example: Porter of Toxoplasma gondii [Alveolata]
Protein: S7W5W5 - Transporter, major facilitator family protein - Toxoplasma gondii GT1 - 12 TMS

2.A.1.66.6  Uncharacterized protein of 646 aas and 12 TMSs
Example: UP of Chlorella variabilis (Green alga)
Protein: CHLNCDRAFT_141677 (E1ZTC8) - Putative uncharacterized protein - Chlorella variabilis (Green alga) - 10 TMS

2.A.1.66.7  Putative MFS carrier of 809 aas and 12 TMSs in a 2 + 4 + 6 TMS arrangement.
Example: MFS carrier of Plasmodium falciparum
Protein: MFS5 (Q8ILI3) - Major facilitator superfamily domain-containing protein, putative - Plasmodium falciparum (isolate 3D7) - 12 TMS - Membrane / Multi-pass membrane protein

2.A.1.66.8  Pantothenate:H+ symporter, PAT or TMP1 of 565 aas and 12 TMSs in a 6 + 6 TMS arrangement (Wunderlich 2022).
Example: PAT of Plasmodium falciparum
Substrates: pantothenate
Protein: PAT (O96156) - Pantothenate transporter - Plasmodium falciparum (isolate 3D7) - 10 TMS - Membrane / Multi-pass membrane protein

Subfamily 2.A.1.67: The Uncharacterized Major Facilitator-16 (UMF16) Family

2.A.1.67.1  MFS permease of unknown function (second half distantly resembles the first half of 2.A.1.41.3/e value of 0.001)
Example: UMF16 of Kribbella flavida (D2PP09) [Bacteria]
Protein: D2PP09 - Major facilitator superfamily MFS_1 - Kribbella flavida (strain DSM 17836 / JCM 10339 / NBRC 14399) - 12 TMS
Pfam: PF07690

2.A.1.67.2  MFS porter
Example: MFS porter of Arthrobacter aurescens (A1R564) [Bacteria]
Protein: A1R564 - Putative major facilitator superfamily (MFS) transporter - Arthrobacter aurescens (strain TC1) - 12 TMS
PMIDs: 17194220
Pfam: PF07690

2.A.1.67.3  MFS porter
Example: MFS porter of Erwinia pyrifoliae (D0FNI7) [Bacteria]
Protein: D0FNI7 - Major facilitator superfamily transporter - Erwinia pyrifoliae (strain Ep1/96) - 12 TMS
PMIDs: 20565991
Pfam: PF07690

2.A.1.67.4  MFS porter of 402 aas and 12 TMSs.
Example: MFS porter of Propionibacterium acnes (D1YEI1) [Bacteria]
Protein: D1YEI1 - Transporter, major facilitator family protein - Propionibacterium acnes J139 - 12 TMS
Pfam: PF07690

2.A.1.67.5  Duplicated MFS permease (901 amino acyl residues; ~24 TMSs)
Example: Duplicated MFS permease of Chlamydomonas reinhardtii 2.A.1.68: The Glucose Transporter (GT) Family [Algae]

2.A.1.67.6  MfsB (Smlt0548) (B2FL18) of 404 aas and 12 TMSs in a 6 + 6 TMS arrangement. Its function is not known (Boonyakanog et al. 2022).
Example: MfsB of Stenotrophomonas maltophilia
Protein: B2FL18 - Putative MFS family transporter - Stenotrophomonas maltophilia (strain K279a) - 12 TMS - Membrane / Multi-pass membrane protein

Subfamily 2.A.1.68: The Glucose Transporter (GT) Family

2.A.1.68.1  The glucose transporter, OEOE_1574; does not transport fructose (Kim et al., 2011).
Example: OEOE_1574 of Oenococcus onei (Q04DP6) [Firmicutes]
Substrates: glucose
Protein: Q04DP6 - Permease of the major facilitator superfamily - Oenococcus oeni (strain BAA-331 / PSU-1) - 12 TMS
PMIDs: 17030793
Pfam: PF07690

2.A.1.68.2  MFS porter of 409 aas
Example: MFS porter of Methanofollis ethanolicus
Protein: WP_067048909.1 - MFS transporter - Methanofollis ethanolicus - 12 TMS

2.A.1.68.3  MFS porter
Example: MFS porter of Blautia producta
Protein: WP_033141934.1 - MFS transporter - Blautia producta - 12 TMS

Subfamily 2.A.1.69: The Uncharacterized Major Facilitator-17 (UMF17) Family

2.A.1.69.1  The UMF17A porter
Example: UMF17A porter of Streptomyces coelicolor (Q9KZY0) [Bacteria]
Protein: Q9KZY0 - Putative integral membrane protein - Streptomyces coelicolor - 12 TMS
PMIDs: 12000953

2.A.1.69.2  MFS permease of 438 aas
Example: MFS porter of Geodermatophilus obscurus
Protein: D2SCM5 - Major facilitator superfamily MFS_1 - Geodermatophilus obscurus (strain ATCC 25078 / DSM 43160 / JCM 3152 / G-20) - 10 TMS

2.A.1.69.3  MFS porter of 438 aas
Example: Bacteria Actinobacteria MFS porter of Geodermatophilus obscurus 2.A.1.70: Unidentified Major Facilitaor-18 (UMF18) Family

Subfamily 2.A.1.70: The Arsenite/Antimonite Exporter (ArsK) Family

2.A.1.70.1  UMF18A, May be a monocarboxylate uptake transporter based on its sequence similarity with families 2.A.1.11 and 2.A.1.13.
Example: UMF18A of Streptomyces coelicolor (Q9L223) [Bacteria]
Protein: Q9L223 - Putative integral membrane transport protein - Streptomyces coelicolor - 12 TMS
PMIDs: 12000953
Pfam: PF07690

2.A.1.70.2  UMF18B
Example: UMF18B of Saccharomonospora azurea (G4JJZ0) [Bacteria]
Protein: G4JJZ0 - Major facilitator superfamily MFS_1 - Saccharomonospora azurea NA-128 - 12 TMS
Pfam: PF07690

2.A.1.70.3  UMF18C
Example: UMF18C of Salinispora tropica (A4X2L1) [Bacteria]
Protein: A4X2L1 - Major facilitator superfamily MFS_1 - Salinispora tropica (strain ATCC BAA-916 / DSM 44818 / CNB-440) - 12 TMS
Pfam: PF07690

2.A.1.70.4  Uncharacterized MFS protein of 412 aas and 12 TMSs.
Example: UP of Meiothermus timidus
Protein: WP_018467592.1 - MFS transporter - Meiothermus timidus - 12 TMS

2.A.1.70.5  Uncharacterized MFS porter of 401 aas and 12 TMSs.
Example: UP of Belnapia rosea
Protein: WP_090560545 - WP_090560545.1 MFS transporter - Belnapia rosea - 12 TMS

2.A.1.70.6  Uncharacteerized MFS porter of 434 aas and 12 TMSs
Example: UP of Halalkalibacillus halophilus
Protein: WP_027965023 - WP_027965023.1 MFS transporter - Halalkalibacillus halophilus - 12 TMS

2.A.1.70.7  Uncharacterized MFS porter of 401 aas and 12 TMSs.
Example: UP of Dehalococcoidia bacterium
Protein: TAJ19406 - TAJ19406.1 MFS transporter - Dehalococcoidia bacterium - 12 TMS

2.A.1.70.8  Uncharacterized MFS porter of 397 aas and 12 TMSs, annotated in Uniprot as ArsP. The encoding gene is next to genes encoding ArsH (Q1LRL2), an NADPH-dependent FMN reductase, ArsC1, an arsenate reductase (Q1LRL1) and an arsenite efflux pump, ArsB or Acr3 of 10 TMSs (ArsB; Q1LRL0; ACR family, TC# 2.A.59). This MFS family shows greatest similarity with families 2.A.1.11 and 2.A.1.13, both which transport anionic speices, for example, oxalate, formate and pyruvate (TC# 2.A.1.11) and monocarboxylates (TC# 2.A.1.13). It is 32% identical and 52% similar to ArsK (TC# 2.A.1.70.9) which is an arsenite/antimonite exporter (Shi et al. 2018).
Example: ArsP of Cupriavidus metallidurans (Ralstonia metallidurans)
Protein: Q1LRL3 - Permease of the Major Facilitator Family - Cupriavidus metallidurans (strain ATCC 43123 / DSM 2839 / NBRC 102507 / CH34) - 12 TMS

2.A.1.70.9  ArsK, exporter of arsenite, antimonite, trivalent roxarsone and methylarsenite (Shi et al. 2018). Expression of arsK is induced by arsenite [As(III)], antimonite [Sb(III)], trivalent roxarsone [Rox(III)], methylarsenite [MAs(III)] and arsenate [As(V)], and heterologous expression of ArsK in an arsenic-hypersensitive E. coli strain showed that ArsK is essential for resistance to As(III), Sb(III), Rox(III) and MAs(III) but not to As(V), dimethylarsenite [Dimethyl-As(III)] or Cd(II). ArsK reduces the cellular accumulation of As(III), Sb(III), Rox(III) and MAs(III) but not to As(V) or Dimethyl-As(III). An arsenic regulator gene arsR2 is cotranscribed with arsK, and ArsR2 interacts with the arsR2-arsK promoter region without metalloids but is derepressed by As(III), Sb(III), Rox(III) and MAs(III). Thus, ArsK is an arsenic efflux protein and is regulated by ArsR2 (Shi et al. 2018).
Example: ArsK of Rhizobium radiobacter (Agrobacterium tumefaciens; Agrobacterium radiobacter)
Substrates: arsenite(3-), antimonite, roxarsone
Protein: WP_112681627 - WP_112681627.1 arsenite efflux MFS transporter ArsK - Agrobacterium tumefaciens - 12 TMS

Subfamily 2.A.1.71: The Valanimycin-resistance (Val-R) Family

2.A.1.71.1  The Valanimycin-resistance determinant, VlmF (probably a valanimycin:H antiporter (Ma et al., 2000))
Example: VlmF of Streptomyces viridifaciens (Q9LA76) [Bacteria]
Substrates: proton
Protein: Q9LA76 - Valanimycin resistance - Streptomyces viridifaciens - 12 TMS
PMIDs: 10708373, 8990292, 9056232, 12406225
Pfam: PF07690

2.A.1.71.2  The UMF19a porter
Example: UMF19a porter of Streptomyces coelicolor (Q93J85) [Bacteria]
Protein: Q93J85 - Putative drug efflux protein - Streptomyces coelicolor - 12 TMS
PMIDs: 12000953
Pfam: PF07690

2.A.1.71.3  MFS transporter of 375 aas and 11 TMSs
Example: UP of Patulibacter americanus
Protein: WP_051160392 - WP_051160392.1 MFS transporter - Patulibacter americanus - 11 TMS

Subfamily 2.A.1.72: The Uncharacterized Major Facilitator-20 (UMF20) Family

2.A.1.72.1  The UMF20A porter
Example: UMF20A of Streptomyces coelicolor (Q9RL01) [Bacteria]
Protein: Q9RL01 - Putative transmembrane transport protein - Streptomyces coelicolor - 12 TMS
PMIDs: 12000953
Pfam: PF07690

2.A.1.72.2  MFS_1 of 429 aas
Example: MFS_1 of Propionimicrobium lymphophilum
Protein: S2W0Y0 - Uncharacterized protein - Propionimicrobium lymphophilum ACS-093-V-SCH5 - 12 TMS

2.A.1.72.3  MFS_1 of 390 aas
Example: MFS_1 of Mesorhizobium loti
Protein: W9E550 - Arabinose efflux permease family protein - Mesorhizobium loti R7A - 12 TMS

Subfamily 2.A.1.73: The Unidentified Major Facilitator-21 (UMF21) Family

2.A.1.73.1  The UMF21A porter
Example: UMF21A porter of Streptomyces coelicolor (Q9L102) [Bacteria]
Protein: Q9L102 - Putative transport protein - Streptomyces coelicolor - 12 TMS
PMIDs: 12000953
Pfam: PF07690

2.A.1.73.2  MFS permease of 397 aas
Example: MFS permease of Actinoplanes friuliensis
Protein: A3KFH8 - Putative uncharacterized protein - Actinoplanes friuliensis - 8 TMS

2.A.1.73.3  MFS_1, MilK of 442 aas.
Example: MilK of Streptomyces rimofaciens
Protein: H9BDX0 - Major facilitator superfamily - Streptomyces rimofaciens - 9 TMS

Subfamily 2.A.1.74: The Uncharacterized Major Facilitator-22 (UMF22) Family

2.A.1.74.1  UMF22a porter
Example: UMF22 porter of Streptomyces coelicolor (Q9S243) [Bacteria]
Protein: Q9S243 - Putative integral membrane transport protein - Streptomyces coelicolor - 10 TMS
PMIDs: 12000953
Pfam: PF07690

2.A.1.74.2  MFS_1 of 408 aas
Example: MFS_1 of Bacillus marmarensis
Protein: U6SHT2 - Uncharacterized protein - Bacillus marmarensis DSM 21297 - 11 TMS

2.A.1.74.3  MFS_1 of 389 aas
Example: MFS_1 of Variovorax paradoxus
Protein: T1X9X1 - Putative transporter, MSF-type - Variovorax paradoxus B4 - 12 TMS

2.A.1.74.4  MFS_1 of 401 aas
Example: MFS_1 of Marinobacter santoriniensis
Protein: M7CMH2 - Uncharacterized protein - Marinobacter santoriniensis NKSG1 - 12 TMS

Subfamily 2.A.1.75: The Uncharacterized Major Facilitator-23 (UMF23) Family

2.A.1.75.1  Probable transporter MCH1. Although the name, "monocarboxylate transporter homologue 1" implies that this system transports monocarboxylates such as lactate, pyruvate and acetate, no evidence for this possibility was obtained (Makuc et al. 2001). Instead, the mch1-5 mutant strain, lacking all 5 such paralogues in yeast showed strongly reduced biomass yields in aerobic glucose-limited chemostat cultures, pointing to the involvement of Mch transporters in mitochondrial metabolism. Indeed, intracellular localization studies indicated that at least some of the Mch proteins reside in intracellular membranes.Thus, the yeast monocarboxylate transporter-homologs perform other functions other than do their mammalian counterparts (Makuc et al. 2001). Possibly they function in intracellular, organellar transport of these acids.
Example: MCH1 of Saccharomyces cerevisiae [Fungi]
Substrates: monocarboxylic acid anion
Protein: MCH1 (Q07376) - Probable transporter MCH1 - Saccharomyces cerevisiae (strain ATCC 204508 / S288c) (Baker's yeast) - 12 TMS - Vacuole membrane / Multi-pass membrane protein
PMIDs: 9169867, 14562095, 11536335, 16847258, 18407956
Pfam: PF07690

2.A.1.75.2  MFS putative monocarboxylic acid transporter, UMF23B
Example: Mct of Coccidioides posadasii (E9CYW5) [Fungi]
Substrates: monocarboxylic acid
Protein: e9cyw5 - Coccidioides posadasii

2.A.1.75.3  Uncharacterized major facilitator, UMF23C
Example: UMF23C of Candida albicans [Yeast]
Protein: C4YGN0 - Putative uncharacterized protein - Candida albicans (strain WO-1) (Yeast) - 12 TMS

2.A.1.75.4  Uncharacterized major facilitator UMF23D
Example: UMF23D of Naegleria gruberi [Amoeba]
Protein: NAEGRDRAFT_75266 (D2W1L7) - Predicted protein - Naegleria gruberi (Amoeba) - 12 TMS

2.A.1.75.5  UMF23 permease of 572 aa
Example: UMF23 of Arabidopsis thaliana [Plants]
Protein: AT4G19450 (Q8H132) - Major facilitator protein - Arabidopsis thaliana (Mouse-ear cress) - 13 TMS

2.A.1.75.6  Uncharacterized protein of 591 aas and 12 TMSs
Example: UP of Chlamydomonas reinhardtii (Chlamydomonas smithii)
Protein: A8HMG5 - Predicted protein - Chlamydomonas reinhardtii - 12 TMS

2.A.1.75.7  Uncharacterized MFS permease of 530 aas and 12 TMSs.
Example: UP of Entamoeba histolytica
Protein: C4LU91 - Transporter, major facilitator family - Entamoeba histolytica - 12 TMS

2.A.1.75.8  PICLORAM RESISTANT30 (PIC30) protein of 601 aas and 12 or 14 TMSs. It is a plasma membrane anion uptake porter, transporting picloram and other picolinate herbicides as well as nitrate, chlorate and chloride anions (Kathare et al. 2019).
Example: PIC30 of Arabidopsis thaliana
Substrates: chloride, chlorate, nitrate, Picloram
Protein: AT2G39210 (O80960) - At2g39210/T16B24.15 - Arabidopsis thaliana (Mouse-ear cress) - 14 TMS

Subfamily 2.A.1.76: The Uncharacterized Major Facilitator-24 (UMF24) Family

2.A.1.76.1  Uncharacterized protein Mhp246
Example: Mhp246 of Mycoplasma hyopneumoniae [Bacteria]
Protein: mhp246 (P0C0K2) - Uncharacterized protein mhp246 - Mesomycoplasma hyopneumoniae (strain 232) (Mycoplasma hyopneumoniae) - 12 TMS - Cell membrane / Multi-pass membrane protein
PMIDs: 15489423
Pfam: PF07672

2.A.1.76.2  Uncharacterized Mycoplama MFS carrier, UMF24B
Example: UMF24B of Mycoplasma capricolum [Bacteria]
Protein: Q2SR52 - Transporter protein, putative - Mycoplasma capricolum subsp. capricolum (strain California kid / ATCC 27343 / NCTC 10154) - 12 TMS

2.A.1.76.3  Uncharacterized MFS carrier, UMF24C
Example: UMF24C of Lactobacillus salivarius [Bacteria]
Protein: F5VDV4 - Putative transmembrane transport protein - Lactobacillus salivarius NIAS840 - 12 TMS

2.A.1.76.4  MFS carrier of 525 aas and 12 TMSs.
Example: MFS porter of Mycoplasma galisepticum
Protein: Q84EV0 - ORF525 - Mycoplasma gallisepticum - 12 TMS

2.A.1.76.5  Uncharacterized protein Mhp246
Example: Mhp246 of Mycoplasma hyopneumoniae 2.A.1.77: Uncharacterized Major Facilitator-25 (UMF25) Family [Bacteria]

Subfamily 2.A.1.77: The Uncharacterized Major Facilitator-25 (UMF25) Family

2.A.1.77.1  Unknown Major Facilitator UMF25a
Example: UMF25a of Rhodopirellula baltica [Bacteria]
Protein: Q7UTR7 - Putative uncharacterized protein - Rhodopirellula baltica (strain SH1) - 12 TMS

2.A.1.77.2  Unknown Major Facilitator, UMF25b
Example: UMF25b of Planctomyces limnophilus [Bacteria]
Protein: D5SYR5 - Major facilitator superfamily MFS_1 - Planctomyces limnophilus (strain ATCC 43296 / DSM 3776 / IFAM 1008 / 290) - 13 TMS

Subfamily 2.A.1.78: The Uncharacterized Major Facilitator-26 (UMF26) Family

2.A.1.78.1  UMF26a of 416 aas and 12 TMSs. Encoded by a gene that is adjacent to two ATP hydrolyzing subunits homologous to ABC proteins of the peptide transporters of TC family 3.A.1.5.
Example: UMF26a of Parachlamydia acanthaemoebae (F8KXQ8) [Chlamydiae]
Protein: F8KXQ8 - Putative uncharacterized protein - Parachlamydia acanthamoebae (strain UV7) - 12 TMS

2.A.1.78.2  UMF26b of 419 aas and 12 TMSs
Example: UMF26b of Simkania negevensis (F8L9E4) [Chlamydiae]
Protein: F8L9E4 - Uncharacterized protein - Simkania negevensis (strain ATCC VR-1471 / Z) - 11 TMS

2.A.1.78.3  UMF26c of 457 aas and 12 TMSs
Example: UMF26c of Phycisphaera mikurensis (I0II84) [Planctomyces]
Protein: I0II84 - Putative major facilitator superfamily protein - Phycisphaera mikurensis (strain NBRC 102666 / KCTC 22515 / FYK2301M01) - 12 TMS

2.A.1.78.4  UMF26d of 413 aas and 12 TMSs
Example: UMF26d of Verrucomicrobiae bacterium (B5JEI3) [Verrucomicrobia]
Protein: B5JEI3 - Transporter, major facilitator family - Verrucomicrobiae bacterium DG1235 - 12 TMS

Subfamily 2.A.1.79: The Uncharacterized Major Facilitator-27 (UMF27) Family

2.A.1.79.1  MFS permease of 485 aas
Example: MFS permease of Cyanidioschyzon merolae [Rhodophyta]
Protein: CYME_CME075C (M1VFK7) - Uncharacterized protein - Cyanidioschyzon merolae strain 10D - 11 TMS

2.A.1.79.2  Uncharacterized MFS proter of 724 aas and 12 TMSs with a C-terminal hydrophilic extension.
Example: UP of Chondrus crispus (Carrageen Irish moss) (Polymorpha crispa)
Protein: CHC_T00002821001 (R7Q7X2) - Stackhouse genomic scaffold, scaffold_158 - Chondrus crispus (Carrageen Irish moss) - 12 TMS

Subfamily 2.A.1.80: The Uncharacterized Major Facilitator-28 (UMF28) Family

2.A.1.80.1  Uncharacterized MFS permease of 515 aas
Example: Putative peremease of Galdieria sulphuraria [Rhodophyta]
Protein: Gasu_52640 (M2XB79) - MFS transporter - Galdieria sulphuraria (Red alga) - 10 TMS

2.A.1.80.2  MFS_1 of 395 aas
Example: MFS1 of Plesiocystis pacifica
Protein: A6G405 - Major facilitator superfamily MFS_1 - Plesiocystis pacifica SIR-1 - 12 TMS

2.A.1.80.3  MFS_1 of 398 aas.
Example: MFS_1 of Desulfobulbus propionicus
Protein: E8RGU3 - Major facilitator superfamily MFS_1 - Desulfobulbus propionicus (strain ATCC 33891 / DSM 2032 / 1pr3) - 12 TMS

2.A.1.80.4  MFS transporter of 410 aas.
Example: MFS1 of Octadecabacter antarcticus
Protein: M9R915 - Major facilitator superfamily permease - Octadecabacter antarcticus 307 - 12 TMS

2.A.1.80.5  MFS_1 of 401 aas
Example: MFS_1 of Crocosphaera watsonii
Protein: G5IZE1 - Uncharacterized protein - Crocosphaera watsonii WH 0003 - 12 TMS

Subfamily 2.A.1.81: The Copper Uptake Porter (Cu-UP)

2.A.1.81.1  The copper (Cu2+) uptake porter, CcoA of 405 aas and 12 TMSs. CcoA-mediated Cu2+ import relies on conserved Met and His residues that could act as metal ligands at the membrane-embedded Cu2+-binding domain (Khalfaoui-Hassani et al. 2016). It provides cytoplasmic Cu needed for cbb3-type cytochrome c oxidase (cbb3-Cox) biogenesis (Khalfaoui-Hassani et al. 2021). Residues important for and/or esstential for function have been identified. CcoA undergoes a thiol:disulfide oxidoreduction cycle, which is important for its Cu import activity (Khalfaoui-Hassani et al. 2021).
Example: CcoA of Rhodobacter capsulatus [Proteobacteria]
Substrates: copper(2+)
Protein: RCAP_RS10850 (D5AKT2) - Major facilitator superfamily MFS_1 - Rhodobacter capsulatus (strain ATCC BAA-309 / NBRC 16581 / SB1003) - 12 TMS

2.A.1.81.2  Putative copper uptake porter, MFS_1 of 420 aas
Example: MFS_1 of Chloroflexus aggregans [Chloroflexi]
Substrates: copper(2+)
Protein: B8GAU7 - Major facilitator superfamily MFS_1 - Chloroflexus aggregans (strain MD-66 / DSM 9485) - 12 TMS

2.A.1.81.3  MFS permease of 403 aas.
Example: MFSA permease of Corynebacterium glutamicum [Actinobacteria]
Protein: CGL_RS14085 (Q8NLV8) - ABC-type transporter, permease components - Corynebacterium glutamicum (strain ATCC 13032 / DSM 20300 / JCM 1318 / LMG 3730 / NCIMB 10025) - 12 TMS

2.A.1.81.4  MFS porter of 350 aas
Example: MFS porter of Candidatus Caldiarchaeum subterraneum [Thaumarchaeota (Archaea)]
Protein: E6N4W3 - Putative uncharacterized protein - Candidatus Caldiarchaeum subterraneum - 10 TMS

2.A.1.81.5  Riboflavin uptake transporter of 398 aas and 12 TMSs, RfnT (Gutiérrez-Preciado et al. 2015).
Example: RfnT of Ochrobactrum anthropi
Substrates: riboflavin
Protein: rfnT (A6X7E7) - Riboflavin transporter RfnT - Brucella anthropi (strain ATCC 49188 / DSM 6882 / CCUG 24695 / JCM 21032 / LMG 3331 / NBRC 15819 / NCTC 12168 / Alc 37) (Ochrobactrum anthropi) - 12 TMS - Cell membrane / Multi-pass membrane protein

Subfamily 2.A.1.82: The Plant Copper Uptake Porter (Pl-Cu-UP)

2.A.1.82.1  The barley copper uptake porter, CT-1 of 749 aas; nearly identical to the wheat orthologue (Li et al. 2013).
Example: CT-1 of Hordeum vulgare (F2CRE4) [Plants]
Substrates: copper(2+)
Protein: LOC123452137 (F2CRE4) - Predicted protein - Hordeum vulgare var. distichum (Two-rowed barley) - 11 TMS

2.A.1.82.2  The putative copper uptake porter, CT1, of 825 aas. The C-terminal domain of 300 aas is a DUF572 (COG5134) domain.
Example: CT1 of Ostreococcus tauri (Q010B9) [Plants]
Substrates: copper(2+)
Protein: Q010B9 - Synaptic vesicle transporter SVOP and related transporters (Major facilitator superfamily) (ISS) - Ostreococcus tauri - 12 TMS

2.A.1.82.3  Synaptic vesicle 2-related protein (SV2-related protein), SVOP or SLC22B4. This protein localizes to neurotransmitter-containing vesicles and has a nucleotide binding site (Yao and Bajjalieh 2009). ATP, GTP, TTP, CTP and NAD biind, with the highest affinity for NAD, in contrast to SV2 (TC# 2.A.1.22.1), which binds both NAD and ATP with equal affinity. May transport nicotinate.
Example: Sv2p of Mus musculus [Animals]
Substrates: nicotinate, ATP, GTP, NAD(+)
Protein: Svop (Q8BFT9) - Synaptic vesicle 2-related protein - Mus musculus (Mouse) - 12 TMS - Cytoplasmic vesicle / Multi-pass membrane protein
PMIDs: 16141072, 15489334, 15572359, 17114649
Pfam: PF07690, PF00083

2.A.1.82.4  Niacin uptake porter NiaP (Jeanguenin et al. 2012)
Example: YceI of Bacillus subtilis (O34691) [Bacteria]
Substrates: nicotinic acid
Protein: niaP (O34691) - Putative niacin/nicotinamide transporter NiaP - Bacillus subtilis (strain 168) - 12 TMS - Cell membrane / Multi-pass membrane protein
PMIDs: 9274031, 9384377
Pfam: PF07690

2.A.1.82.5  Uncharacterized MFS protein of 460 aas
Example: UP of Volvox carteri (Green alga) [Plants]
Protein: D8UG81 - Putative uncharacterized protein - Volvox carteri (Green alga) - 12 TMS

2.A.1.82.6  Synaptic vesicle 2-related protein, SVOPL, of 492 aas and 12 TMSs in a 6 + 1 + 5 TMS arrangement. Gene disruption gives rise to neurocognitive disabilities (Nilsson et al. 2017), and mutations can give rise to retinal dystrophies, hereditary blinding disorders (Patel et al. 2018). SVOPL is also a potential cell survival gene that undergoes allelic switching (Boot et al. 2019).
Example: SVOPL of Homo sapiens
Protein: SVOPL (Q8N434) - Putative transporter SVOPL - Homo sapiens (Human) - 12 TMS - Membrane / Multi-pass membrane protein

Subfamily 2.A.1.83: The 1-arseno-3-phosphoglycerate exporter (APGE) Family

2.A.1.83.1  MFS porter; 1-arseno-3-phosphoglycerate (1As3PGA) exporter, ArsJ. Encoded in an operon concerned with arsenic resistance, encoding the enzymes and transporters of a new pathway of arsenic biotransformation. The adjacent gene encodes a 3-phosphoglycerate dehydrogenase homologue that probably forms the substrate of this MFS porter which could be expelled from the cell (Chen et al. 2016).
Example: ArsJ of Aliivibrio (Vibrio) salmonicida [Proteobacteria]
Protein: B6EN82 - MFS transporter - Aliivibrio salmonicida (strain LFI1238) - 11 TMS

2.A.1.83.2  Putative 1-arseno-3-phosphoglycerate exporter, MFS-83.
Example: MFS-83 of Ferrimonas balearica [Proteobacteria]
Protein: E1SNA6 - Major facilitator superfamily MFS_1 - Ferrimonas balearica (strain DSM 9799 / CCM 4581 / PAT) - 12 TMS

2.A.1.83.3  Putative 1-arseno-3-phosphoglycerate exporter of 460 aas (see 2.A.1.83.1).
Example: MFS-83 of Ectocarpus siliculosus (Brown alga [Stramenopiles]
Protein: D7FPK8 - Putative membrane transporter (ISS) - Ectocarpus siliculosus (Brown alga) - 11 TMS

Subfamily 2.A.1.84: The 1-arseno-3-phosphoglycerate exporter (APGE) Family

2.A.1.84.1  Putative MFS permease of 467 aas and 12 TMSs
Example: MFS permease of Treponema denticola [Spirochaetes]
Protein: TDE_RS08290 (Q73LY1) - Uncharacterized protein - Treponema denticola (strain ATCC 35405 / CIP 103919 / DSM 14222) - 12 TMS

2.A.1.84.2  Uncharacterized protein of 435 aas and 12 TMSs.
Example: UP of Slackia heliotrinireducens (Peptococcus heliotrinreducens) [Actinobacteria]
Protein: C7N0W9 - Na+/melibiose symporter-like transporter - Slackia heliotrinireducens (strain ATCC 29202 / DSM 20476 / NCTC 11029 / RHS 1) - 12 TMS

2.A.1.84.3  Uncharacterized protein
Example: UP of Streptosporangium roseum [Actinobacteria]
Protein: D2BDH2 - Uncharacterized protein - Streptosporangium roseum (strain ATCC 12428 / DSM 43021 / JCM 3005 / NI 9100) - 12 TMS

Subfamily 2.A.1.85: The Uncharacterized Major Facilitator-29 (UMF29) Family

2.A.1.85.1  Uncharacterized protein of 541 aas and 12 TMSs
Example: Bacteria Actinobacteria UP of Isoptericola variabilis

2.A.1.85.2  Putative 12 TMS permease of 534 aas, HalU (Besse et al. 2015).
Example: Archaea Euryarchaeota HalU of Halalkalicoccus jeotgali

2.A.1.85.3  Putative MFS permease
Example: Bacteria Actinobacteria MFS permease of Actinoplanes friuliensis

2.A.1.85.4  Putative permease of 510 aas
Example: Archaea Euryarchaeota PP of Halobacterium salinarum (Halobacterium halobium) 2.A.1.86: The Uncharacterized Major Facilitator-30 (UMF30) Family

2.A.1.85.5  Putative transport protein of 525 aas and 14 TMSs in a 2 + 8 + 2 + 3 TMS arrangement. It is homologous to other proteins annotated as ABC, transporter and hypothetical proteins.
Example: Bacteria Terrabacteria group PT of Subtercola boreus

2.A.1.85.6  PAM68 family protein of 524 aas and 14 TMSs in a 2 +4 + 2 + 2 + 2 TMS arrangement.
Example: Bacteria Terrabacteria group PAM68 protein of Cryobacterium sp. 2.A.1.86: The Uncharacterized Major Facilitator-30 (UMF30) Family

Subfamily 2.A.1.86: The Uncharacterized Major Facilitator-30 (UMF30) Family

2.A.1.86.1  MFS uptake permease. The gene is adjacent to a putative SAM-dependent methyl transferase, one homologue of which is a puromycin methyl transferase. Perhaps the transport substrate is a drug that is modified by methylation for detoxification purposes. This family is most closely, but distantly related to the AAHS family (2.A.1.15).
Example: MFS uptake permease of Myxococcus xanthus [δ-Proteobacteria]
Protein: Q1DA07 - Putative membrane protein - Myxococcus xanthus (strain DK 1622) - 13 TMS

2.A.1.86.2  Fused protein with N-terminal transmembrane region of 7 putative TMSs and a C-terminal hydrophilic domain homologous to SAM-dependent spermidine synthase. The N-terminus of this protein shows extensive sequence similarity with 2.A.1.86.1 but shows weak similarity with other MFS permeases.
Example: Fused protein of Thiocapsa marina [γ-Proteobacteria]
Protein: F9UFQ4 - Putative uncharacterized protein - Thiocapsa marina 5811 - 7 TMS

2.A.1.86.3  Uncharacterized protein of 512 aas and 7 TMSs.
Example: UP of Candidatus Thiodiazotropha endoloripes
Protein: WP_069004333.1 - hypothetical protein - Candidatus Thiodiazotropha endoloripes - 7 TMS

2.A.1.86.4  Uncharacterized putative S-adenosyl-L-methionine-dependent methyltransferase with a 7 TMS N-terminus (Pegg and Michael 2010).
Example: UP of Magnetospirillum gryphiswaldense
Protein: WP_024080317.1 - putative S-adenosyl-L-methionine-dependent methyltransferase - Magnetospirillum gryphiswaldense - 7 TMS

2.A.1.86.5  Polyamine aminopropyltransferase or spermidine synthase of 516 aas and 7 N-terminal TMSs.
Example: SpeE of Comamonas testosteroni
Protein: D0J5M8 - Polyamine aminopropyltransferase - Comamonas testosteroni (strain CNB-2) - 7 TMS - Cell membrane / Multi-pass membrane protein

2.A.1.86.6  Putative MFS transporter, SVOPL or SLC22B5 (in humans), of 706 aas and 13 TMSs with two repeats of 6 TMSs with the 13th TMS being the extra one.
Example: MFS porter of Candidatus Entotheonella palauensis
Protein: WP_089935083.1 - MFS transporter - Candidatus Entotheonella palauensis - 13 TMS

2.A.1.86.7  Uncharacterized protein of 212 aas and 6 TMSs.
Example: UP of Legionella maceachernii (Tatlockia maceachernii)
Protein: WP_058452408.1 - MFS transporter - Legionella maceachernii - 6 TMS

2.A.1.86.8  Uncharacterized protein of 688 aas and 14 TMSs in a 7 TMS + large hydrophilic domain + 7 more TMSs.
Example: UP of Desulfosarcina alkanivorans
Protein: BBO69250.1 - hypothetical protein DSCA_31800 - Desulfosarcina alkanivorans - 14 TMS

Subfamily 2.A.1.87: The Uncharacterized Major Facilitator-31 (UMF31) Family

2.A.1.87.1  Uncharacterized protein of 435 aas and 12 TMSs in a 6 + 6 arrangement. It most resembles 2.A.1.3.53, an azole resistance protein. Therefore, this protein might be a drug exporter.
Example: UP of Gardnerella vaginalis
Protein: EIK79762.1 - hypothetical protein CGSMWGv55152_04890 - Gardnerella vaginalis 55152 - 12 TMS

2.A.1.87.2  Uncharacterized MFS protein of 431 aas and 12 TMSs.
Example: UP of Arcanobacterium haemolyticum
Protein: WP_013169752.1 - hypothetical protein - Arcanobacterium haemolyticum - 12 TMS

2.A.1.87.3  Uncharacterized MFS protein of 423 aas and 12 TMSs.
Example: UP of Kushneria konosiri
Protein: WP_086621694.1 - hypothetical protein - Kushneria konosiri - 12 TMS

Subfamily 2.A.1.88: The Uncharacterized Major Facilitator-32 (UMF32) Family

2.A.1.88.1  Uncharacterized protein of 434 aas and 12 TMSs.
Example: UP of Lokiarchaeum sp.
Protein: KKK40547 - KKK40547.1 hypothetical protein Lokiarch_50850 - Lokiarchaeum sp. GC14_75 - 12 TMS

2.A.1.88.2  Uncharacterized protein of 430 aas and 12 TMSs.
Example: UP of Lokiarchaeum sp.
Protein: KKK41789 - KKK41789.1 Major Facilitator Superfamily protein - Lokiarchaeum sp. GC14_75 - 12 TMS

Subfamily 2.A.1.89: The Uncharacterized Major Facilitator-33 (UMF33) Family

2.A.1.89.1  UP of 535 aas and 11 TMSs
Example: UP of Candidatus Lokiarchaeota archaeon CR_4
Protein: OLS15378 - OLS15378.1 hypothetical protein RBG13Loki_1009 - Candidatus Lokiarchaeota archaeon CR_4 - 11 TMS

2.A.1.89.2  Uncharacteerized protein of 563 aas and 12 TMSs in a 6 + 6 TMS arrangement.
Example: UP of Candidatus Lokiarchaeota archaeon CR_4
Protein: OLS16140 - OLS16140.1 hypothetical protein RBG13Loki_0221 - Candidatus Lokiarchaeota archaeon CR_4 - 13 TMS

Subfamily 2.A.1.90: The Uncharacterized Major Facilitator-34 (UMF34) Family

2.A.1.90.1  MFS porter, MFR3, putative amino acid transporter of 579 aas and 12 TMSs in a 1 + 3 + 2 + 6 TMS arrangement (Wunderlich 2022).
Example: MFR3 of Plasmodium falciparum
Protein: MFR3 (O77343) - Major facilitator superfamily-related transporter, putative - Plasmodium falciparum (isolate 3D7) - 11 TMS - Membrane / Multi-pass membrane protein

2.A.1.90.2  Putative amino acid transporter, MFR2, of 711 aas and 12 TMSs in a 1 + 5 + 6 TMS arrangement (Wunderlich 2022).
Example: MFR2 of Plasmodium falciparum
Protein: MFR2 (Q8I292) - Major facilitator superfamily-related transporter, putative - Plasmodium falciparum (isolate 3D7) - 10 TMS

2.A.1.90.3  MFS porter, MFR4 or ApiAT2, of 516 aas and 12 TMSs in a 1 + 5 + 6 TMS arrangement (Wunderlich 2022).
Example: MFR4 of Plasmodium falciparum
Protein: MFR4 (Q8I305) - Major facilitator superfamily-related transporter, putative - Plasmodium falciparum (isolate 3D7) - 11 TMS - Membrane / Multi-pass membrane protein

2.A.1.90.4  Putative amino acid transporter, MFR5 or ApiAT4 of 609 aas and 12 TMSs in a 1 + 5 + 6 TMS arrangement (Wunderlich 2022).
Example: MFR5 of Plasmodium falciparum
Protein: MFR5 (Q8II64) - Major facilitator superfamily-related transporter, putative - Plasmodium falciparum (isolate 3D7) - 11 TMS